Metabolites levels and enzymatic activities of the Δgdc mutant as relative values to those of the wild type (shown in rectangle boxes)
Disruption of cyanobacterial γ-aminobutyric acid shunt pathway reduces metabolites levels in tricarboxylic acid cycle, but enhances pyruvate and poly(3-hydroxybutyrate) accumulation. Tanakarn Monshupanee, et al. Sci Rep. 2019;9:8184. PMC6547876, F2

Metabolites levels and enzymatic activities of the Δgdc mutant as relative values to those of the wild type (shown in rectangle boxes). Log-growth-phase cells were diluted and cultured under the normal photoautotrophic condition (0 mM Glu) for 21 d. Metabolites, direct reactions (line arrows), abbreviated pathways (broken arrows) and enzymes (italic capital letters: GABA-AT, γ-aminobutyrate aminotransferase; GDC, glutamate decarboxylase; GDH, glutamate dehydrogenase; OGDC, 2-oxoglutarate decarboxylase; PHAS, polyhydroxyalkanoate (PHA) synthase; SSADH, succinic semialdehyde dehydrogenase) are illustrated. The 2-oxoglutarate/succinyl semialdehyde/succinate route (Oxo/Sucsem/Suc route, shown by purple arrows) and GABA shunt route (green arrows) for completing the Synechocystis TCA cycle are indicated. Data are obtained from four to six independent cultures. Asterisks indicate the ratios for which the levels in Δgdc were significantly different from those in the WT (*P < 0.05; **P < 0.01: unpaired two-tailed t-test). This metabolic connection section was redrawn from the reported metabolic network of Synechocystis sp. PCC6803–,. The values of metabolites levels and enzymatic activities of the wild type (WT) and Δgdc mutant are given in Table .
